MNXR158283: HMR 0261

Reaction: H(+) [side 1] + ADP [side 1] + vaccenic acid [side 2] + phosphate [side 1] = ATP [side 1] + vaccenic acid [side 1] + H2O [side 1]
Mass and charge balanced. Transport between compartments.

The same reaction in each source database:
- BiGG HMR_0261 (HMR 0261): ADP C10H12N5O10P2 [cytosol] + H+ [cytosol] + Phosphate [cytosol] + Vaccenic acid [extracellular] = ATP C10H12N5O13P3 [cytosol] + H2O H2O [cytosol] + Vaccenic acid [cytosol]
